MNXR196075: reaction in the MetaNetX namespace

Reaction: delphinidin 3,3',5-tri-O-beta-D-glucoside (MNXM1370313) = Gentiodelphin (MNXM1371968)
Not balanced or not checked.

The same reaction in each source database:
- KEGG R07925: Delphinidin 3,5,3'-triglucoside <=> Gentiodelphin
